Organism: Homo sapiens

Regulation collected from pathway and interaction resources:
DZIP3 (E3 ubiquitin-protein ligase DZIP3) activates [this gene product] [SIGNOR; PMID 18206970]
SLBP (Histone RNA hairpin-binding protein) activates [this gene product] [SIGNOR; PMID 19155325]
FOXP3 (Forkhead box protein P3) regulates transcription of [this gene product] [HTRIdb; PMID 20554955]
MYC (Myc proto-oncogene protein) regulates transcription of [this gene product] [HTRIdb; PMID 18414489]
Monoubiquitination at Lys121 by DZIP3 [SIGNOR; PMID 18206970]

Intercellular roles and location: ecm, intracellular

Target: H2AZ2
Identifier: Q71UI9
Protein name: Histone H2A.V